Possible Homo sapiens genes, matched automatically to the figure's text: GRB7, NRAS, GRB2, PTEN, DEPTOR, BRAF, SGK1, MDM2, GSK3B, XIAP, BCL2

Caption: Downstream effectors of RTK-mediated pathways and their biological consequences. Upon receptor tyrosine kinase (RTK) stimulation by their corresponding ligands, both PI3K/Akt/mTOR and Grb2/RAS/RAF/MEK/ERK signaling pathways can be activated in melanoma. The activation of PI3K/AKT and NRAS/RAF/MEK signaling pathways by RTKs can promote several cellular functions via the activation of MDM2, NF-κB, and CREB to enhance p53 degradation as well as promote the transcription of proliferative and anti-apoptotic genes. PI3K/AKT-induced activation of mTOR phosphorylates 4E-BP1, the inhibitor of elF-4E, to allow the release of the active form of elf-4E to initiate the translation processes of angiogenic or cell cycle gene targets. PI3K/AKT can inhibit the phosphorylation of downstream effectors, namely caspase-9, GSK-3ß, p27, and p21 to induce cell cycle progression and inhibition of apoptosis
Paper: CD133-Dependent Activation of Phosphoinositide 3-Kinase /AKT/Mammalian Target of Rapamycin Signaling in Melanoma Progression and Drug Resistance. Naji Kharouf, et al. Cells. 2024 Feb;13(3). PMC10854812, F9
Pathway figure: Downstream effectors of RTK-mediated pathways and their biological consequences
